Reaction: diphosphate + (Z)-beta-ocimene = (2E)-geranyl phosphate
Not balanced or not checked.
Compounds:
- diphosphate (MNXM11; chebi:33019), HO7P2, charge -3, SMILES [H]OP(=O)([O-])OP(=O)([O-])[O-]
- (Z)-beta-ocimene (MNXM733892; chebi:87574), C10H16, charge 0, SMILES C=C/C(C)=C\CC=C(C)C
- (2E)-geranyl phosphate (MNXM731876; chebi:88107), C10H17O4P, charge -2, SMILES CC(C)=CCC/C(C)=C/COP(=O)([O-])[O-]

The same reaction in each source database:
- ModelSEED: (E)-geranyl phosphate = PPi + (Z)-beta-ocimene

Names: RXN-5123; reac_808

Source identifiers: ModelSEED rxn35570
MetaNetX MNXR180967
